2 reactions in ModelSEED biochemistry, ordered through shared intermediates.

1. rxn16710 | S-adenosyl-L-methionine:trans-resveratrol 3-O-methyltransferase | S-Adenosyl-L-methionine + Resveratrol <=> S-Adenosyl-homocysteine + H+ + 3-Methoxy-4',5-dihydroxy-trans-stilbene | EC 2.1.1.240
2. rxn16711 | S-adenosyl-L-methionine:3-Methoxy-4',5-dihydroxy-trans-stilbene 5-O-methyltransferase | S-Adenosyl-L-methionine + 3-Methoxy-4',5-dihydroxy-trans-stilbene <=> S-Adenosyl-homocysteine + H+ + Pterostilbene | EC 2.1.1.240

Name of this MetaCyc pathway: pterostilbene biosynthesis
Classes: Stilbene Biosynthesis; Phenylpropanoid Derivative Biosynthesis; Secondary Metabolite Biosynthesis